Pathway: pyridoxal 5'-phosphate salvage
Organism: Bacteroides fragilis (strain YCH46)

Class: Cofactor metabolism

Sub-pathway: pyridoxal 5'-phosphate from pyridoxamine 5'-phosphate
Step 1 of 1: Pyridoxine/pyridoxamine 5'-phosphate oxidase, gene pdxH (BF1453), UniProt Q64WC2, EC 1.4.3.5
  pyridoxamine 5'-phosphate + O2 + H2O = pyridoxal 5'-phosphate + H2O2 + NH4(+) [RHEA:15817]
  pyridoxine 5'-phosphate + O2 = pyridoxal 5'-phosphate + H2O2 [RHEA:15149]
  Cofactors: FMN
  Function: Catalyzes the oxidation of either pyridoxine 5'-phosphate (PNP) or pyridoxamine 5'-phosphate (PMP) into pyridoxal 5'-phosphate (PLP).
  Evidence for the pathway: by sequence model

Sub-pathway: pyridoxal 5'-phosphate from pyridoxine 5'-phosphate
Step 1 of 1: Pyridoxine/pyridoxamine 5'-phosphate oxidase, gene pdxH (BF1453), UniProt Q64WC2, EC 1.4.3.5
  pyridoxamine 5'-phosphate + O2 + H2O = pyridoxal 5'-phosphate + H2O2 + NH4(+) [RHEA:15817]
  pyridoxine 5'-phosphate + O2 = pyridoxal 5'-phosphate + H2O2 [RHEA:15149]
  Cofactors: FMN
  Function: Catalyzes the oxidation of either pyridoxine 5'-phosphate (PNP) or pyridoxamine 5'-phosphate (PMP) into pyridoxal 5'-phosphate (PLP).
  Evidence for the pathway: by sequence model
